Transcription factor: NR1D1 (nuclear receptor subfamily 1 group D member 1)
Organism: Homo sapiens
Source: CollecTRI
Content: signed transcription factor to target gene interactions collected from curated and text-mined resources

Activated targets (6):
- CRX (cone-rod homeobox): GEREDB; PMID 15190009
- CYP7A1 (cytochrome P450 family 7 subfamily A member 1): ExTRI, NTNU curated; PMID 17660447
- GJA1 (gap junction protein alpha 1): ExTRI, NTNU curated; PMID 22549838
- IL6 (interleukin 6): ExTRI, NTNU curated; PMID 15013753
- NRL (neural retina leucine zipper): GEREDB; PMID 15190009
- PTGS2 (prostaglandin-endoperoxide synthase 2): ExTRI, GEREDB, NTNU curated; PMID 15013753, 15733732

Repressed targets (23):
- AFP (alpha fetoprotein): ExTRI, NTNU curated; PMID 11058961
- APOA1 (apolipoprotein A1): ExTRI, NTNU curated (sign from the factor's usual mode); PMID 9748239
- APOC3 (apolipoprotein C3): ExTRI, NTNU curated; PMID 12021280, 12454280, 17892483
- BMAL1 (basic helix-loop-helix ARNT like 1): ExTRI, GEREDB, NTNU curated, SIGNOR, TRRUST; PMID 15312644, 15761026, 18946026, 19341811, 20070857, 20414452, 20446921, 20817722, 21479263, 21881539, 24030830, 24577401
- CCL2 (C-C motif chemokine ligand 2): ExTRI, NTNU curated; PMID 24307731
- CDKN1A (cyclin dependent kinase inhibitor 1A): GEREDB (sign from the factor's usual mode); PMID 18086663
- CLOCK (clock circadian regulator): ExTRI, NTNU curated, Pavlidis2021; PMID 21479263
- DRD3 (dopamine receptor D3): ExTRI, NTNU curated; PMID 23429911
- FGF21 (fibroblast growth factor 21): ExTRI, GEREDB, NTNU curated; PMID 20018698, 23073827
- G6PC1 (glucose-6-phosphatase catalytic subunit 1): ExTRI, NTNU curated; PMID 24311788
- NPAS2 (neuronal PAS domain protein 2): ExTRI, NTNU curated, SIGNOR; PMID 20817722
- NR1D1 (nuclear receptor subfamily 1 group D member 1): ExTRI, NTNU curated; PMID 17496157, 19341811, 8622974
- NUPR1 (nuclear protein 1, transcriptional regulator): ExTRI, NTNU curated (sign from the factor's usual mode); PMID 21408158
- PCK1 (phosphoenolpyruvate carboxykinase 1): ExTRI, NTNU curated; PMID 24311788
- PPARG (peroxisome proliferator activated receptor gamma): GEREDB; PMID 18227153
- PPARGC1A (PPARG coactivator 1 alpha): GEREDB; PMID 19710360
- RARRES2 (retinoic acid receptor responder 2): ExTRI, NTNU curated (sign from the factor's usual mode); PMID 21408158
- RCVRN (recoverin): ExTRI, NTNU curated (sign from the factor's usual mode); PMID 21408158
- RGR (retinal G protein coupled receptor): ExTRI, NTNU curated (sign from the factor's usual mode); PMID 21408158
- RORC (RAR related orphan receptor C): GEREDB; PMID 9543393
- SERPINE1 (serpin family E member 1): ExTRI, NTNU curated; PMID 16968709
- TLR4 (toll like receptor 4): ExTRI, GOA, HTRI, NTNU curated; PMID 18511497
- TSHB (thyroid stimulating hormone subunit beta): ExTRI, NTNU curated (sign from the factor's usual mode); PMID 24794873
